Complex: MMP2-MMP14-TIMP2 complex
Species: Homo sapiens
Database: CORUM
Synonyms: MT-MMP-1-TIMP2-proMMP-2 complex
Functions: extracellular matrix organization
Cell line: COS1 cells
Purification: molecular sieving
Reference: PMID 8665498

Subunits (3):
- MMP14 (matrix metallopeptidase 14): Matrix metalloproteinase-14
- TIMP2 (TIMP metallopeptidase inhibitor 2): Metalloproteinase inhibitor 2
- MMP2 (matrix metallopeptidase 2): 72 kDa type IV collagenase
